SynGO synapse annotation of Sipa1l1
GO-CAM causal activity model. Organism: Rattus norvegicus.
Rationale: Fig 5, SIPA1L1/SPAR is localized in the postsynaptic density of the majority of the excitatory synapses in cultured hippocampal neurons Literal: "SPAR immunoreactivity was present in all spiny neurons, concentrated in dendritic clusters that colocalized with PSD-95 (Figure 5A; Figure 5B1, arrowheads) and with α-actinin, a spine-enriched actin binding protein (Figure 5B2). SPAR clusters were apposed to, rather than precisely overlapping with, the synaptic vesicle protein synaptophysin (Figure 5B3), suggesting that SPAR is predominantly postsynaptic in distribution. The numerous SPAR clusters showed no colocalization with GAD puncta (Figure 5B4), indicating that SPAR is absent from inhibitory synapses present on the dendritic shafts of spiny neurons. The SPARn staining was eliminated by excess of the immunogen N-terminal peptide, but not by the C-terminal peptide (data not shown). Taken together, the above results indicate that SPAR is specifically concentrated in excitatory synapses/spines of pyramidal neurons in hippocampal culture. However, a significant fraction of PSD-95 puncta did not costain for SPAR (Figure 5B1, arrows). SPAR was present in only 68.9% ± 4.0% of excitatory synapses on spiny neurons, based on colocalization with PSD-95 clusters. As comparison, GKAP was present at 90.6% ± 1.0% of PSD-95-positive synapses. We measured the integrated staining intensity of PSD-95 clusters, and divided them into two groups with intensity above, or below, the mean. Only 8.8% ± 2.9% of the PSD-95 clusters with above-average staining intensity lacked associated SPAR staining, whereas 44.8% ± 4.5% of PSD-95 clusters with below-average intensity lacked SPAR (Figure 5C, inset). In keeping with the finding that SPAR is not present at all PSD-95-positive synapses, SPAR immunoreactivity was detected in only 65.6% ± 1.1% of dendritic spines (which were "filled" by cotransfected GFP) (Figure 5C). The presence of SPAR correlated with larger spines; only 7.7% ± 1.1% of spines with head width larger than the mean (>0.67 μm) did not stain for SPAR, whereas 45.4% ± 1.3% of spines below the mean size lacked SPAR (Figure 5C, inset). Thus, the presence of SPAR correlates with large spine head size as well as abundance of PSD-95.". Experimental description: Cultured hippocampal neurons were used to localize SIPA1L1/SPAR to the postsynaptic density of excitatory synapses. Literal from M&M: "Neuronal Culture, Transfection, and Immunostaining ... For colocalization studies, medium density cultures (~150 cells mm-2) were plated on coverslips coated with poly-D-lysine (30 μg/ml) and laminin (2 μg/ml). Cultures were grown in Neurobasal medium (Gibco BRL) supplemented with B27 (Gibco BRL), 0.5 mM glutamine, and 12.5 μM glutamate." 7/11/2017 Pim - Overexpressed protein is of rat species: "Complete SPAR cDNA was obtained by PCR from a rat brain Marathon library using specific primers (GenBank accession #AF026504)."
Gene products: Sipa1l1

Annotated activities:
1. activity of Sipa1l1 [cell-based assay, confocal microscopy, immunodetection assay: PMID 11502259]
   occurs in: postsynapse (part of glutamatergic synapse (part of hippocampal formation)) [PMID 11502259]